B-cell receptor signaling triggers formation of a multicomponent “signalosome,” which can activate BTK, AKT, PI3K, PLCG2, and BLNK, and CD19, a coreceptor important for PI3K activation
Targeted Therapy in Chronic Lymphocytic Leukemia. Thomas J. Kipps, et al. Cancer J. ;25(6):378-385. PMC7039327, FIGURE 2

B-cell receptor signaling triggers formation of a multicomponent “signalosome,” which can activate BTK, AKT, PI3K, PLCγ2, and BLNK, and CD19, a coreceptor important for PI3K activation. Inhibitors target enzymes in this signaling pathway. Modified from Kipps et al.

Candidate Homo sapiens genes, from OCR of the figure and alias matching: BCR, BTK, LYN, SYK, BLNK, PLCG2, RAC2, RAC1, RHOA, RHOG, CD79A, CD79B, CD19
